Reaction: H(+) [side 1] + ADP [side 1] + 1,2-distearoylphosphatidylethanolamine [side 2] + phosphate [side 1] = ATP [side 1] + 1,2-distearoylphosphatidylethanolamine [side 1] + H2O [side 1]
Mass and charge balanced. Transport between compartments.
Compounds:
- H(+) (MNXM1; mnx:PROTON), H, charge 1, SMILES [H+]
- ADP (MNXM40333; chebi:456216), C10H12N5O10P2, charge -3, SMILES NC1=NC=NC2=C1N=CN2[C@@H]1O[C@H](COP(=O)([O-])OP(=O)([O-])[O-])[C@@H](O)[C@H]1O
- 1,2-distearoylphosphatidylethanolamine (MNXM733922; chebi:47764), C41H82NO8P, charge 0, SMILES CCCCCCCCCCCCCCCCCC(=O)OCC(COP(=O)(O)OCCN)OC(=O)CCCCCCCCCCCCCCCCC
- phosphate (MNXM9; chebi:43474), HO4P, charge -2, SMILES [H]OP(=O)([O-])[O-]
- ATP (MNXM3; chebi:30616), C10H12N5O13P3, charge -4, SMILES NC1=NC=NC2=C1N=CN2[C@@H]1O[C@H](COP(=O)([O-])OP(=O)([O-])OP(=O)([O-])[O-])[C@@H](O)[C@H]1O
- H2O (WATER; mnx:WATER), H2O, charge 0, SMILES [H]O[H]

The same reaction in each source database:
- BiGG: ADP C10H12N5O10P2 [cytosol] + H+ [cytosol] + Phosphate [cytosol] + Phosphatidylethanolamine (dioctadecanoyl, n-C18:0) [periplasm] = ATP C10H12N5O13P3 [cytosol] + H2O H2O [cytosol] + Phosphatidylethanolamine (dioctadecanoyl, n-C18:0) [cytosol]
- VMH: Water [cytosol] + ATP [cytosol] + phosphatidylethanolamine [cytosol] => h [cytosol] + ADP [cytosol] + hydrogenphosphate [cytosol] + phosphatidylethanolamine [extracellular]
- VMH: Water [cytosol] + ATP [cytosol] + phosphatidylethanolamine [cytosol] => h [cytosol] + ADP [cytosol] + hydrogenphosphate [cytosol] + phosphatidylethanolamine [mitochondrion]

Names: Phosphatidylethanolamine transport via ABC system (n-C18:0, periplasm)

Source identifiers: BiGG PE180abcpp, VMH HMR_0469, VMH PEFLIPm
MetaNetX MNXR145933
